Glycolysis in Roseiflexus sp. (strain RS-1)

Class: Carbohydrate degradation

Sub-pathway: D-glyceraldehyde 3-phosphate and glycerone phosphate from D-glucose
Step 2 of 4: Glucose-6-phosphate isomerase, gene pgi (RoseRS_4356), UniProt A5V1D8, EC 5.3.1.9
  alpha-D-glucose 6-phosphate = beta-D-fructose 6-phosphate [RHEA:11816]
  Location: Cytoplasm
  Evidence for the pathway: by sequence model

Sub-pathway: D-glyceraldehyde 3-phosphate from glycerone phosphate
Step 1 of 1: Triosephosphate isomerase, gene tpiA (RoseRS_3813), UniProt A5UZW4, EC 5.3.1.1
  D-glyceraldehyde 3-phosphate = dihydroxyacetone phosphate [RHEA:18585]
  Location: Cytoplasm
  Evidence for the pathway: by sequence model

Sub-pathway: pyruvate from D-glyceraldehyde 3-phosphate
Step 2 of 5: Phosphoglycerate kinase, gene pgk (RoseRS_1473), UniProt A5UTB6, EC 2.7.2.3
  (2R)-3-phosphoglycerate + ATP = (2R)-3-phospho-glyceroyl phosphate + ADP [RHEA:14801]
  Location: Cytoplasm
  Evidence for the pathway: by sequence model
Step 4 of 5: Enolase, gene eno (RoseRS_4532), UniProt A5V1W0, EC 4.2.1.11
  (2R)-2-phosphoglycerate = phosphoenolpyruvate + H2O [RHEA:10164]
  Cofactors: Mg(2+)
  Location: Cytoplasm. Secreted. Cell surface
  Evidence for the pathway: by sequence model
